Kif1b (MGI:MGI:108426)
GO-CAM causal activity model. Organism: Mus musculus.

Annotated activities:
- Kif1b acts causally upstream of or within mitochondrion transport along microtubule [PMID 7528108]
- Kif1b has protein binding; input Gipc1 [PMID 15975910]
Other statements:
- Kif1b (located in mitochondrion) [PMID 17571083]